GNE (Homo sapiens): relations recorded in KEGG
These relations were computed from reaction records, so a cited paper may support only one of the underlying steps.

GNE catalyses a step that follows the step catalysed by EXTL3; GCNT3; GCNT4.
GNE catalyses a step that precedes the step catalysed by AK3; ENTPD3; ENTPD5; EXTL3; GBGT1; GCNT3; GCNT4; PLOD3; PNPT1.